Automatic matches of the figure's words to Homo sapiens gene names (unchecked): EPHB4, MVD, EGFR, EPHA8, NANOG, MTOR, EPHA1, EPHA4, EPHA7, EPHA2, EFNA3, EFNA4, EPHA10, EPHB6

Caption: Eph/ephrin signaling in oral squamous cell carcinoma (OSCC): regulatory pathways, tumor progression, and therapeutic implications. EphA2-VEGF-AKT/mTOR signaling promotes proliferation, migration, invasion, and apoptosis inhibition. The EphrinA3-PI3K/AKT-EMT axis drives epithelial-mesenchymal transition (EMT) and tumor invasion. EphrinA4-EphA10 interaction activates ERK, inducing cancer stem cell (CSC) expansion via OCT4 and NANOG. EphA8 overexpression enhances tumor invasion. The EphB4-ephrinB2 pathway regulates microvascular density (MVD) and vascular invasion, activating multiple pro-migratory pathways, including EGFR, FAK, ERK1/2, p38, AKT, and JNK1/2. EphB6 overexpression is associated with tumor progression and metastasis, while the EphrinB1-TUBB4B complex sustains the CSC niche and worsens prognosis. In the lower panel, Eph receptors and ephrin ligands associated with disease-free survival are highlighted, along with mediators correlated with prognosis in OSCC. The data reflects gene expression and immunohistochemistry levels reported in various studies, illustrating their correlation with clinical outcomes in affected patients. Created in BioRender. Egal, E. (2025) https://BioRender.com/f96q435
Paper: Exploring the complex role of the Eph/Ephrin signaling in oral and maxillofacial cancers. Reydson Alcides de Lima-Souza, et al. Front Oncol. 2025;15(NA). PMC12104300, F1
Pathway figure: Eph/ephrin signaling in oral squamous cell carcinoma (OSCC): regulatory pathways, tumor progression, and therapeutic implications
